Curated chemical-gene interactions, Comparative Toxicogenomics Database
Organism: Pleuronectes platessa

The compound results in increased expression of mRNA:
- GSTA, GSTA1 (PMID 9020873)

Compound: perfluorooctanoic acid (MeSH C023036)
